LRRC18 (leucine rich repeat containing 18)
Signalling relations curated in SPIKE. Organism: Homo sapiens.

Interacts with: KCTD17 (IP) [PMID 16189514]